The HBP and the O-GlcNAc Modification
Functional O-GlcNAc modifications: Implications in molecular regulation and pathophysiology. Krithika Vaidyanathan, et al. Crit Rev Biochem Mol Biol. ;49(2):140-163. PMC4912837, F1

The HBP and the O-GlcNAc Modification. The majority of glucose entering the cell is used in glycolysis, glycogen synthesis or the pentose phosphate pathway. However, a small portion is shunted into the HBP, whose end product is the nucleotide sugar donor UDP-GlcNAc. UDP-GlcNAc serves as a donor for several downstream events, including the synthesis of other nucleotide sugar donors, complex glycosylation events and the post-translational modification of nuclear and cytosolic proteins with O-GlcNAc. OGT is responsible for the enzymatic addition of this sugar moiety to the hydroxyl groups of serine and threonine residues, whereas OGA is the enzyme that removes the PTM. Altered flux through the HBP is one mechanism of attenuating O-GlcNAc cycling that influences numerous molecular events in the cell. Both GFAT and OGA inhibitors are highlighted in red and indicate the stage at which they function. (see colour version of this figure at www.informahealthcare.com/bmg).

Possible Homo sapiens genes, matched automatically to the figure's text: GPI, GFPT1, SLC2A1, THRA, THRB
